# mt-rRNA modifications

Organism: Homo sapiens
Source: MitoCarta3.0 (Rath et al. 2021, PMID:33174596)

Members (18):
- MRM1 (mitochondrial rRNA methyltransferase 1): (matrix)
- TRMT2B (tRNA methyltransferase 2B): (matrix)
- TFB1M (transcription factor B1, mitochondrial): (matrix)
- METTL15 (methyltransferase 15, mitochondrial 12S rRNA N4-cytidine): (matrix)
- RPUSD3 (RNA pseudouridine synthase D3): (matrix)
- MTPAP (mitochondrial poly(A) polymerase): (matrix)
- TRMT61B (tRNA methyltransferase 61B): (matrix)
- TRUB2 (TruB pseudouridine synthase family member 2): (matrix)
- NSUN4 (NOP2/Sun RNA methyltransferase 4): (matrix)
- METTL5 (methyltransferase 5, N6-adenosine): (matrix)
- RCC1L (RCC1 like): (matrix)
- MRM3 (mitochondrial rRNA methyltransferase 3): (matrix)
- TRIT1 (tRNA isopentenyltransferase 1): (matrix)
- RPUSD4 (RNA pseudouridine synthase D4): (matrix)
- NGRN (neugrin, neurite outgrowth associated): (matrix)
- METTL17 (methyltransferase like 17): (matrix)
- MRM2 (mitochondrial rRNA methyltransferase 2): (matrix)
- MYG1 (MYG1 exonuclease): (matrix)

Parent terms: is a mtRNA metabolism
